dihydrophloroglucinol + H2O = (S)-3-hydroxy-5-oxohexanoate
Rhea reaction RHEA:80827

Left side:
- dihydrophloroglucinol [dihydrophloroglucinol(1−)]: CHEBI:77638; formula C6H7O3, charge -1; SMILES O=C1C=C([O-])CC(O)C1
- H2O [water]: CHEBI:15377; formula H2O, charge 0; SMILES O
Right side:
- (S)-3-hydroxy-5-oxohexanoate: CHEBI:231733; formula C6H9O4, charge -1; SMILES CC(=O)C[C@H](O)CC(=O)[O-]
Reaction SMILES (left to right): O=C1C=C([O-])CC(O)C1.[H]O[H]>>CC(=O)C[C@H](O)CC(=O)[O-]
Status: approved, chemically balanced.

Literature: PMID:39028195
